The effect of corilagin on NFKB and related pathway in neural cancer
Corilagin in Cancer: A Critical Evaluation of Anticancer Activities and Molecular Mechanisms. Ashutosh Gupta, et al. Molecules. 2019 Sep;24(18):3399. PMC6767293, F2

The effect of corilagin on NF-κB and related pathway in neural cancer.

Automatic matches of the figure's words to Homo sapiens gene names (unchecked): CD40, ARHGEF7, ASCC1, H3P40, RELA, SYT1, GORASP1, WNK1, PTGS2, TNF, NOS2, ISYNA1, IL6
